Pathway figure: Domain architectures of selected chemotaxis receptor proteins containing identifiable C-terminal domains
Paper: Integration of the Second Messenger c-di-GMP into the Chemotactic Signaling Pathway. Matthew H. Russell, et al. mBio. 2013 Mar-Apr;4(2):e00001-13. PMC3604760, F8

Caption: Domain architectures of selected chemotaxis receptor proteins containing identifiable C-terminal domains. The domains were identified using the Pfam database. MCPsignal, MCP signaling domain; MCPsignal_assoc, domain of unknown function often present downstream of MCPsignal; Cache_1 and SBP_bac, small molecule binding domain; Phosphonate_bd, phosphonate binding domain; PAS9, sensory domain possibly involved in heme binding; HAMP, signal transduction domain often found in the MCP proteins and involved in signal transduction to the MCPsignal domain.
